Glycolysis in Anopheles merus (Mosquito)

Class: Carbohydrate degradation

Sub-pathway: D-glyceraldehyde 3-phosphate from glycerone phosphate
Step 1 of 1: Triosephosphate isomerase, gene Tpi, UniProt P91895, EC 5.3.1.1
  D-glyceraldehyde 3-phosphate = dihydroxyacetone phosphate [RHEA:18585]
  Evidence for the pathway: by sequence model
